phyllostictine biosynthetic gene cluster (FunBGCs FBGC00113)

Organism: Phyllosticta cirsii
Core enzymes: PKS-NRPS

Genes, in cluster order
- phyL9 (ARP51720.1): FAD-dependent monooxygenase PhyL9
- phyL8 (ARP51719.1): 2OG-Fe(II)-dependent dioxygenase PhyL8
- phyL7 (ARP51718.1): methyltransferase PhyL7
- phyL6 (ARP51717.1): cytochrome P450 monooxygenase PhyL6
- phyL5 (ARP51713.1): short-chain dehydrogenase/reductase PhyL5
- phyL4 (ARP51714.1): trans-acting enoylreductase PhyL4
- phyL3 (ARP51716.1): major facilitator superfamily transporter PhyL3
- phyL2 (ARP51715.1): transcription factor PhyL2
- phyL1 (ARP51712.1): FAD-dependent monooxygenase PhyL1
- phyS (ARP51711.1): polyketide synthase-nonribosomal peptide synthetase PhyS

References: PMID 28467083, doi:10.1021/acs.jnatprod.7b00183